Pathway figure: Portion of the human metabolic chart (online diagram: ), shown at its highest zoom level with all labels drawn, and displaying a reaction tooltip
Paper: Pathway Tools Visualization of Organism-Scale Metabolic Networks. Suzanne Paley, et al. Metabolites. 2021 Feb;11(2):64. PMC7911265, F4
Possible Homo sapiens genes, matched automatically to the figure's text: FEA, COMA, ANPEP, MCEE, QDPR, MPST, CDA, DPYD, UPP2, TYMP, GMPS, ADA, PNP, GDA

Caption: A portion of the human metabolic chart (online diagram: []), shown at its highest zoom level with all labels drawn, and displaying a reaction tooltip. Three highlighting operations have been performed. (1) A species-comparison operation highlights all reactions shared with Helicobacter pylori in red. (2) All genes whose names include the substring UPP are colored purple. (3) The compound uracil has been highlighted in orange.
